Txlng (MGI:MGI:3590652)
GO-CAM causal activity model. Organism: Mus musculus.

Annotated activities:
- Txlng has protein binding; input Atf4 [physical interaction: PMID 15911876]